RHEA:12540: alanine--tRNA ligase (part 1 of 3)

Enzyme classification: EC 6.1.1.7, alanine--tRNA ligase
Equation: tRNA(Ala) + L-alanine + ATP = L-alanyl-tRNA(Ala) + AMP + diphosphate
Left side:
- tRNA(Ala): GENERIC:9657; reactive part AMP 3'-end residue (CHEBI:78442)
- L-alanine [L-alanine zwitterion]: CHEBI:57972; formula C3H7NO2, charge 0; SMILES C[C@H]([NH3+])C(=O)[O-]
- ATP [ATP(4−)]: CHEBI:30616; formula C10H12N5O13P3, charge -4; SMILES Nc1ncnc2c1ncn2[C@@H]1O[C@H](COP(=O)([O-])OP(=O)([O-])OP(=O)([O-])[O-])[C@@H](O)[C@H]1O
Right side:
- L-alanyl-tRNA(Ala): GENERIC:9923; reactive part 3'-(L-alanyl)adenylyl group (CHEBI:78497)
- AMP [adenosine 5'-monophosphate(2−)]: CHEBI:456215; formula C10H12N5O7P, charge -2; SMILES Nc1ncnc2c1ncn2[C@@H]1O[C@H](COP(=O)([O-])[O-])[C@@H](O)[C@H]1O
- diphosphate [diphosphate(3−)]: CHEBI:33019; formula HO7P2, charge -3; SMILES O=P([O-])([O-])OP(=O)([O-])O
Reaction SMILES (left to right): *P(=O)([O-])OC[C@H]1O[C@@H](N2C=NC3=C(N)N=CN=C32)[C@H](O)[C@@H]1O.C[C@H]([NH3+])C(=O)[O-].NC1=NC=NC2=C1N=CN2[C@@H]1O[C@H](COP(=O)([O-])OP(=O)([O-])OP(=O)([O-])[O-])[C@@H](O)[C@H]1O>>*P(=O)([O-])OC[C@H]1O[C@@H](N2C=NC3=C(N)N=CN=C32)[C@H](O)[C@@H]1OC(=O)[C@H](C)[NH3+].NC1=NC=NC2=C1N=CN2[C@@H]1O[C@H](COP(=O)([O-])[O-])[C@@H](O)[C@H]1O.O=P([O-])([O-])OP(=O)([O-])O
Status: approved, chemically balanced.
Gene Ontology function: GO:0004813 alanine-tRNA ligase activity
Cross-references: EcoCyc ALANINE--TRNA-LIGASE-RXN; MetaCyc ALANINE--TRNA-LIGASE-RXN; KEGG R03038

Enzymes curated in Swiss-Prot (717 proteins, 709 organisms):
- Escherichia coli (strain K12): alaS, Alanine--tRNA ligase (P00957; physiological direction left-to-right; experimental; PMID:30274179, PMID:7005211)
- Homo sapiens (Human): AARS1, Alanine--tRNA ligase, cytoplasmic (P49588; experimental; PMID:25817015, PMID:27622773, PMID:27911835, PMID:28493438); AARS2, Alanine--tRNA ligase, mitochondrial (Q5JTZ9; experimental; PMID:21549344)
- Mus musculus (Mouse): Aars2, Alanine--tRNA ligase, mitochondrial (Q14CH7; by sequence model); Aars1, Alanine--tRNA ligase, cytoplasmic (Q8BGQ7; experimental; PMID:27622773)
- Acaryochloris marina (strain MBIC 11017): alaS, Alanine--tRNA ligase (B0CFX4; by sequence model)
- Acetivibrio thermocellus (strain ATCC 27405 / DSM 1237 / JCM 9322 / NBRC 103400 / NCIMB 10682 / NRRL B-4536 / VPI 7372) (Clostridium thermocellum): alaS, Alanine--tRNA ligase (A3DKB6; by sequence model)
- Acholeplasma laidlawii (strain PG-8A): alaS, Alanine--tRNA ligase (A9NGN9; by sequence model)
- Acidiphilium cryptum (strain JF-5): alaS, Alanine--tRNA ligase (A5FXC2; by sequence model)
- Acidithiobacillus ferridurans: alaS, Alanine--tRNA ligase (Q56273; by sequence model)
- Acidothermus cellulolyticus (strain ATCC 43068 / DSM 8971 / 11B): alaS, Alanine--tRNA ligase (A0LUJ2; by sequence model)
- Acidovorax sp. (strain JS42): alaS, Alanine--tRNA ligase (A1W7D0; by sequence model)
- Acinetobacter baumannii (strain ACICU): alaS, Alanine--tRNA ligase (B2HWK7; by sequence model)
- Acinetobacter baumannii (strain ATCC 17978 / DSM 105126 / CIP 53.77 / LMG 1025 / NCDC KC755 / 5377): alaS, Alanine--tRNA ligase (A3M3W2; by sequence model)
- Acinetobacter baumannii (strain AYE): alaS, Alanine--tRNA ligase (B0VAI3; by sequence model)
- Acinetobacter baylyi (strain ATCC 33305 / BD413 / ADP1): alaS, Alanine--tRNA ligase (Q6FCT2; by sequence model)
- Actinobacillus pleuropneumoniae serotype 3 (strain JL03): alaS, Alanine--tRNA ligase (B0BNS8; by sequence model)
- Actinobacillus pleuropneumoniae serotype 5b (strain L20): alaS, Alanine--tRNA ligase (A3N018; by sequence model)
- Actinobacillus pleuropneumoniae serotype 7 (strain AP76): alaS, Alanine--tRNA ligase (B3H177; by sequence model)
- Actinobacillus succinogenes (strain ATCC 55618 / DSM 22257 / CCUG 43843 / 130Z): alaS, Alanine--tRNA ligase (A6VKD6; by sequence model)
- Aeromonas hydrophila subsp. hydrophila (strain ATCC 7966 / DSM 30187 / BCRC 13018 / CCUG 14551 / JCM 1027 / KCTC 2358 / NCIMB 9240 / NCTC 8049): alaS, Alanine--tRNA ligase (A0KPG1; by sequence model)
- Aeromonas salmonicida (strain A449): alaS, Alanine--tRNA ligase (A4SS99; by sequence model)
- Aeropyrum pernix (strain ATCC 700893 / DSM 11879 / JCM 9820 / NBRC 100138 / K1): alaS, Alanine--tRNA ligase (Q9Y9X3; by sequence model)
- Agrobacterium fabrum (strain C58 / ATCC 33970) (Agrobacterium tumefaciens (strain C58)): alaS, Alanine--tRNA ligase (Q8UE87; by sequence model)
- Akkermansia muciniphila (strain ATCC BAA-835 / DSM 22959 / JCM 33894 / BCRC 81048 / CCUG 64013 / CIP 107961 / Muc): alaS, Alanine--tRNA ligase (B2UKT4; by sequence model)
- Albidiferax ferrireducens (strain ATCC BAA-621 / DSM 15236 / T118) (Rhodoferax ferrireducens): alaS, Alanine--tRNA ligase (Q221G2; by sequence model)
- Alcanivorax borkumensis (strain ATCC 700651 / DSM 11573 / NCIMB 13689 / SK2): alaS, Alanine--tRNA ligase (Q0VNK2; by sequence model)
- Aliarcobacter butzleri (strain RM4018) (Arcobacter butzleri): alaS, Alanine--tRNA ligase (A8EWI6; by sequence model)
- Aliivibrio fischeri (strain ATCC 700601 / ES114) (Vibrio fischeri): alaS, Alanine--tRNA ligase (Q5E7G5; by sequence model)
- Alkalilimnicola ehrlichii (strain ATCC BAA-1101 / DSM 17681 / MLHE-1): alaS, Alanine--tRNA ligase (Q0A8K7; by sequence model)
- Alkaliphilus metalliredigens (strain QYMF): alaS, Alanine--tRNA ligase (A6TQZ4; by sequence model)
- Alkaliphilus oremlandii (strain OhILAs) (Clostridium oremlandii (strain OhILAs)): alaS, Alanine--tRNA ligase (A8MGI3; by sequence model)
- Anaeromyxobacter dehalogenans (strain 2CP-C): alaS, Alanine--tRNA ligase (Q2IG40; by sequence model)
- Anaeromyxobacter sp. (strain Fw109-5): alaS, Alanine--tRNA ligase (A7HH87; by sequence model)
- Anaplasma marginale (strain St. Maries): alaS, Alanine--tRNA ligase (Q5PBJ0; by sequence model)
- Anaplasma phagocytophilum (strain HZ): alaS, Alanine--tRNA ligase (Q2GJ36; by sequence model)
- Aquifex aeolicus (strain VF5): alaS, Alanine--tRNA ligase (O67323; by sequence model)
- Aquifex pyrophilus: alaS, Alanine--tRNA ligase (Q9XDM3; by sequence model)
- Arabidopsis thaliana (Mouse-ear cress): ALATS, Alanine--tRNA ligase (P36428; by sequence model); EMB86, Alanine--tRNA ligase, chloroplastic/mitochondrial (Q9FFC7; by sequence model)
- Archaeoglobus fulgidus (strain ATCC 49558 / DSM 4304 / JCM 9628 / NBRC 100126 / VC-16): alaS, Alanine--tRNA ligase (O28029)
- Aromatoleum aromaticum (strain DSM 19018 / LMG 30748 / EbN1) (Azoarcus sp. (strain EbN1)): alaS, Alanine--tRNA ligase (Q5P7Q3; by sequence model)
- Arthrobacter sp. (strain FB24): alaS, Alanine--tRNA ligase (A0JX88; by sequence model)
- Aspergillus nidulans (strain FGSC A4 / ATCC 38163 / CBS 112.46 / NRRL 194 / M139) (Emericella nidulans): ala1, Alanine--tRNA ligase (Q5AQL1; by sequence model)
- Aster yellows witches'-broom phytoplasma (strain AYWB): alaS, Alanine--tRNA ligase (Q2NJ60; by sequence model)
- Azoarcus olearius: alaS, Alanine--tRNA ligase (A1K991; by sequence model)
- Azorhizobium caulinodans (strain ATCC 43989 / DSM 5975 / JCM 20966 / LMG 6465 / NBRC 14845 / NCIMB 13405 / ORS 571): alaS, Alanine--tRNA ligase (A8ICW8; by sequence model)
- Bacillus anthracis: alaS, Alanine--tRNA ligase (Q81LK0; by sequence model)
- Bacillus cereus (strain ATCC 10987 / NRS 248): alaS, Alanine--tRNA ligase (P61697; by sequence model)
- Bacillus cereus (strain ATCC 14579 / DSM 31 / CCUG 7414 / JCM 2152 / NBRC 15305 / NCIMB 9373 / NCTC 2599 / NRRL B-3711): alaS, Alanine--tRNA ligase (Q817Z0; by sequence model)
- Bacillus cereus (strain ZK / E33L): alaS, Alanine--tRNA ligase (Q634F6; by sequence model)
- Bacillus cytotoxicus (strain DSM 22905 / CIP 110041 / 391-98 / NVH 391-98): alaS, Alanine--tRNA ligase (A7GT67; by sequence model)
- Bacillus licheniformis (strain ATCC 14580 / DSM 13 / JCM 2505 / CCUG 7422 / NBRC 12200 / NCIMB 9375 / NCTC 10341 / NRRL NRS-1264 / Gibson 46): alaS, Alanine--tRNA ligase (Q65GS5; by sequence model)
- Bacillus mycoides (strain KBAB4) (Bacillus weihenstephanensis): alaS, Alanine--tRNA ligase (A9VI09; by sequence model)
- Bacillus pumilus (strain SAFR-032): alaS, Alanine--tRNA ligase (A8FFM9; by sequence model)
- Bacillus subtilis (strain 168): alaS, Alanine--tRNA ligase (O34526; by sequence model)
- Bacillus thuringiensis (strain Al Hakam): alaS, Alanine--tRNA ligase (A0RJ00; by sequence model)
- Bacillus thuringiensis subsp. konkukian (strain 97-27): alaS, Alanine--tRNA ligase (Q6HDD7; by sequence model)
- Bacillus velezensis (strain DSM 23117 / BGSC 10A6 / LMG 26770 / FZB42) (Bacillus amyloliquefaciens subsp. plantarum): alaS, Alanine--tRNA ligase (A7Z735; by sequence model)
- Bacteroides fragilis (strain ATCC 25285 / DSM 2151 / CCUG 4856 / JCM 11019 / LMG 10263 / NCTC 9343 / Onslow / VPI 2553 / EN-2): alaS, Alanine--tRNA ligase (Q5LHE6; by sequence model)
- Bacteroides fragilis (strain YCH46): alaS, Alanine--tRNA ligase (Q64YB4; by sequence model)
- Bacteroides thetaiotaomicron (strain ATCC 29148 / DSM 2079 / JCM 5827 / CCUG 10774 / NCTC 10582 / VPI-5482 / E50): alaS, Alanine--tRNA ligase (Q8A0M6; by sequence model)
- Bartonella bacilliformis: alaS, Alanine--tRNA ligase (P70865; by sequence model)
- Bartonella bacilliformis (strain ATCC 35685 / KC583 / Herrer 020/F12,63): alaS, Alanine--tRNA ligase (A1USS4; by sequence model)
- Bartonella henselae (strain ATCC 49882 / DSM 28221 / CCUG 30454 / Houston 1) (Rochalimaea henselae): alaS, Alanine--tRNA ligase (Q6G2Z4; by sequence model)
- Bartonella quintana (strain Toulouse) (Rochalimaea quintana): alaS, Alanine--tRNA ligase (Q6FZF1; by sequence model)
- Bartonella tribocorum (strain DSM 28219 / CCUG 45778 / CIP 105476 / IBS 506): alaS, Alanine--tRNA ligase (A9IVY8; by sequence model)
- Baumannia cicadellinicola subsp. Homalodisca coagulata: alaS, Alanine--tRNA ligase (Q1LTQ4; by sequence model)
- Bdellovibrio bacteriovorus (strain ATCC 15356 / DSM 50701 / NCIMB 9529 / HD100): alaS, Alanine--tRNA ligase (P61698; by sequence model)
- Beijerinckia indica subsp. indica (strain ATCC 9039 / DSM 1715 / NCIMB 8712): alaS, Alanine--tRNA ligase (B2IHX3; by sequence model)
- Bifidobacterium adolescentis (strain ATCC 15703 / DSM 20083 / NCTC 11814 / E194a): alaS, Alanine--tRNA ligase (A1A198; by sequence model)
- Bifidobacterium longum (strain NCC 2705): alaS, Alanine--tRNA ligase (Q8G5W9; by sequence model)
- Blochmanniella floridana: alaS, Alanine--tRNA ligase (Q7VQG3; by sequence model)
- Blochmanniella pennsylvanica (strain BPEN): alaS, Alanine--tRNA ligase (Q493M6; by sequence model)
- Bombyx mori (Silk moth): Alanine--tRNA ligase, cytoplasmic (P21894; by sequence model)
- Bordetella avium (strain 197N): alaS, Alanine--tRNA ligase (Q2KY72; by sequence model)
- Bordetella bronchiseptica (strain ATCC BAA-588 / NCTC 13252 / RB50) (Alcaligenes bronchisepticus): alaS, Alanine--tRNA ligase (Q7WHL6; by sequence model)
- Bordetella parapertussis (strain 12822 / ATCC BAA-587 / NCTC 13253): alaS, Alanine--tRNA ligase (Q7W6N4; by sequence model)
- Bordetella pertussis (strain Tohama I / ATCC BAA-589 / NCTC 13251): alaS, Alanine--tRNA ligase (Q7VXE1; by sequence model)
- Bordetella petrii (strain ATCC BAA-461 / DSM 12804 / CCUG 43448 / CIP 107267 / Se-1111R): alaS, Alanine--tRNA ligase (A9IK31; by sequence model)
- Borrelia garinii subsp. bavariensis (strain ATCC BAA-2496 / DSM 23469 / PBi) (Borreliella bavariensis): alaS, Alanine--tRNA ligase (Q662E4)
- Borrelia hermsii (strain HS1 / DAH): alaS, Alanine--tRNA ligase (B2RZT0)
- Borreliella afzelii (strain PKo) (Borrelia afzelii): alaS, Alanine--tRNA ligase (Q0SNU2)
- Borreliella burgdorferi (strain ATCC 35210 / DSM 4680 / CIP 102532 / B31) (Borrelia burgdorferi): alaS, Alanine--tRNA ligase (O51238)
- Bradyrhizobium diazoefficiens (strain JCM 10833 / BCRC 13528 / IAM 13628 / NBRC 14792 / USDA 110): alaS, Alanine--tRNA ligase (Q89I89; by sequence model)
- Bradyrhizobium sp. (strain BTAi1 / ATCC BAA-1182): alaS, Alanine--tRNA ligase (A5EML9; by sequence model)
- Bradyrhizobium sp. (strain ORS 278): alaS, Alanine--tRNA ligase (A4YXQ6; by sequence model)
- Brucella abortus (strain 2308): alaS, Alanine--tRNA ligase (Q2YRU8; by sequence model)
- Brucella abortus biovar 1 (strain 9-941): alaS, Alanine--tRNA ligase (Q57CU0; by sequence model)
- Brucella anthropi (strain ATCC 49188 / DSM 6882 / CCUG 24695 / JCM 21032 / LMG 3331 / NBRC 15819 / NCTC 12168 / Alc 37) (Ochrobactrum anthropi): alaS, Alanine--tRNA ligase (A6X0E9; by sequence model)
- Brucella canis (strain ATCC 23365 / NCTC 10854 / RM-666): alaS, Alanine--tRNA ligase (A9M5L7; by sequence model)
- Brucella melitensis biotype 1 (strain ATCC 23456 / CCUG 17765 / NCTC 10094 / 16M): alaS, Alanine--tRNA ligase (P67008; by sequence model)
- Brucella ovis (strain ATCC 25840 / 63/290 / NCTC 10512): alaS, Alanine--tRNA ligase (A5VQX4; by sequence model)
- Brucella suis (strain ATCC 23445 / NCTC 10510): alaS, Alanine--tRNA ligase (B0CGZ9; by sequence model)
- Brucella suis biovar 1 (strain 1330): alaS, Alanine--tRNA ligase (P67009; by sequence model)
- Buchnera aphidicola subsp. Acyrthosiphon pisum (strain APS) (Acyrthosiphon pisum symbiotic bacterium): alaS, Alanine--tRNA ligase (P57483; by sequence model)
- Buchnera aphidicola subsp. Baizongia pistaciae (strain Bp): alaS, Alanine--tRNA ligase (P59420; by sequence model)
- Buchnera aphidicola subsp. Cinara cedri (strain Cc): alaS, Alanine--tRNA ligase (Q057H8; by sequence model)
- Buchnera aphidicola subsp. Schizaphis graminum (strain Sg): alaS, Alanine--tRNA ligase (Q8K9E7; by sequence model)
- Burkholderia ambifaria (strain ATCC BAA-244 / DSM 16087 / CCUG 44356 / LMG 19182 / AMMD) (Burkholderia cepacia (strain AMMD)): alaS, Alanine--tRNA ligase (Q0BG79; by sequence model)
- Burkholderia ambifaria (strain MC40-6): alaS, Alanine--tRNA ligase (B1YNJ6; by sequence model)
- Burkholderia cenocepacia (strain HI2424): alaS, Alanine--tRNA ligase (A0K6N4; by sequence model)
- Burkholderia lata (strain ATCC 17760 / DSM 23089 / LMG 22485 / NCIMB 9086 / R18194 / 383): alaS, Alanine--tRNA ligase (Q39HB7; by sequence model)
- Burkholderia mallei (strain ATCC 23344): alaS, Alanine--tRNA ligase (Q62KZ3; by sequence model)
- Burkholderia mallei (strain NCTC 10229): alaS, Alanine--tRNA ligase (A2S3D4; by sequence model)
- Burkholderia mallei (strain NCTC 10247): alaS, Alanine--tRNA ligase (A3MJ36; by sequence model)
- Burkholderia mallei (strain SAVP1): alaS, Alanine--tRNA ligase (A1V3F2; by sequence model)
- Burkholderia multivorans (strain ATCC 17616 / 249): alaS, Alanine--tRNA ligase (A9AC16; by sequence model)
- Burkholderia orbicola (strain AU 1054): alaS, Alanine--tRNA ligase (Q1BX19; by sequence model)
- Burkholderia orbicola (strain MC0-3): alaS, Alanine--tRNA ligase (B1K026; by sequence model)
- Burkholderia pseudomallei (strain 1106a): alaS, Alanine--tRNA ligase (A3NUB0; by sequence model)
- Burkholderia pseudomallei (strain 1710b): alaS, Alanine--tRNA ligase (Q3JT87; by sequence model)
- Burkholderia pseudomallei (strain 668): alaS, Alanine--tRNA ligase (A3N8K7; by sequence model)
- Burkholderia pseudomallei (strain K96243): alaS, Alanine--tRNA ligase (Q63TF9; by sequence model)
- Burkholderia thailandensis (strain ATCC 700388 / DSM 13276 / CCUG 48851 / CIP 106301 / E264): alaS, Alanine--tRNA ligase (Q2SV73; by sequence model)
- Burkholderia vietnamiensis (strain G4 / LMG 22486) (Burkholderia cepacia (strain R1808)): alaS, Alanine--tRNA ligase (A4JDM9; by sequence model)
- Caenorhabditis elegans: aars-2, Alanine--tRNA ligase, cytoplasmic (O01541; by sequence model); aars-1, Alanine--tRNA ligase, mitochondrial (Q23122; by sequence model)
- Caldanaerobacter subterraneus subsp. tengcongensis (strain DSM 15242 / JCM 11007 / NBRC 100824 / MB4) (Thermoanaerobacter tengcongensis): alaS, Alanine--tRNA ligase (Q8RAH4; by sequence model)
- Caldicellulosiruptor saccharolyticus (strain ATCC 43494 / DSM 8903 / Tp8T 6331): alaS, Alanine--tRNA ligase (A4XKP4; by sequence model)
- Caldivirga maquilingensis (strain ATCC 700844 / DSM 13496 / JCM 10307 / IC-167): alaS, Alanine--tRNA ligase (A8MBI2; by sequence model)
- Campylobacter concisus (strain 13826): alaS, Alanine--tRNA ligase (A7ZE62; by sequence model)
- Campylobacter curvus (strain 525.92): alaS, Alanine--tRNA ligase (A7GZA4; by sequence model)
- Campylobacter fetus subsp. fetus (strain 82-40): alaS, Alanine--tRNA ligase (A0RPR0; by sequence model)
- Campylobacter hominis (strain ATCC BAA-381 / DSM 21671 / CCUG 45161 / LMG 19568 / NCTC 13146 / CH001A): alaS, Alanine--tRNA ligase (A7I206; by sequence model)
- Campylobacter jejuni (strain RM1221): alaS, Alanine--tRNA ligase (Q5HVQ7; by sequence model)
- Campylobacter jejuni subsp. doylei (strain ATCC BAA-1458 / RM4099 / 269.97): alaS, Alanine--tRNA ligase (A7H4N3; by sequence model)
- Campylobacter jejuni subsp. jejuni serotype O:2 (strain ATCC 700819 / NCTC 11168): alaS, Alanine--tRNA ligase (Q9PI05; by sequence model)
- Campylobacter jejuni subsp. jejuni serotype O:23/36 (strain 81-176): alaS, Alanine--tRNA ligase (A1VYL8; by sequence model)
- Campylobacter jejuni subsp. jejuni serotype O:6 (strain 81116 / NCTC 11828): alaS, Alanine--tRNA ligase (A8FKT2; by sequence model)
- Candida albicans (strain SC5314 / ATCC MYA-2876) (Yeast): ALA1, Alanine--tRNA ligase (Q5A8K2; by sequence model)
- Carboxydothermus hydrogenoformans (strain ATCC BAA-161 / DSM 6008 / Z-2901): alaS, Alanine--tRNA ligase (Q3AEN8; by sequence model)
- Caulobacter sp. (strain K31): alaS, Alanine--tRNA ligase (B0SZN4; by sequence model)
- Caulobacter vibrioides (strain ATCC 19089 / CIP 103742 / CB 15) (Caulobacter crescentus): alaS, Alanine--tRNA ligase (Q9A5C1; by sequence model)
- Cenarchaeum symbiosum (strain A): alaS, Alanine--tRNA ligase (A0RX10; by sequence model)
- Cereibacter sphaeroides (strain ATCC 17023 / DSM 158 / JCM 6121 / CCUG 31486 / LMG 2827 / NBRC 12203 / NCIMB 8253 / ATH 2.4.1.) (Rhodobacter sphaeroides): alaS, Alanine--tRNA ligase (Q3J0R1; by sequence model)
- Cereibacter sphaeroides (strain ATCC 17025 / ATH 2.4.3) (Rhodobacter sphaeroides): alaS, Alanine--tRNA ligase (A4WV47; by sequence model)
- Cereibacter sphaeroides (strain ATCC 17029 / ATH 2.4.9) (Rhodobacter sphaeroides): alaS, Alanine--tRNA ligase (A3PLJ1; by sequence model)
- Chelativorans sp. (strain BNC1): alaS, Alanine--tRNA ligase (Q11IW3; by sequence model)
- Chlamydia abortus (strain DSM 27085 / S26/3) (Chlamydophila abortus): alaS, Alanine--tRNA ligase (Q5L512; by sequence model)
- Chlamydia caviae (strain ATCC VR-813 / DSM 19441 / 03DC25 / GPIC) (Chlamydophila caviae): alaS, Alanine--tRNA ligase (Q821R2; by sequence model)
- Chlamydia felis (strain Fe/C-56) (Chlamydophila felis): alaS, Alanine--tRNA ligase (Q255X6; by sequence model)
- Chlamydia muridarum (strain MoPn / Nigg): alaS, Alanine--tRNA ligase (Q9PLH5; by sequence model)
- Chlamydia pneumoniae (Chlamydophila pneumoniae): alaS, Alanine--tRNA ligase (Q9Z714; by sequence model)
- Chlamydia trachomatis serovar A (strain ATCC VR-571B / DSM 19440 / HAR-13): alaS, Alanine--tRNA ligase (Q3KKU4; by sequence model)
- Chlamydia trachomatis serovar D (strain ATCC VR-885 / DSM 19411 / UW-3/Cx): alaS, Alanine--tRNA ligase (O84754; by sequence model)
- Chlamydia trachomatis serovar L2 (strain ATCC VR-902B / DSM 19102 / 434/Bu): alaS, Alanine--tRNA ligase (B0B8X5; by sequence model)
- Chlamydia trachomatis serovar L2b (strain UCH-1/proctitis): alaS, Alanine--tRNA ligase (B0BAK4; by sequence model)
- Chlorobaculum tepidum (strain ATCC 49652 / DSM 12025 / NBRC 103806 / TLS) (Chlorobium tepidum): alaS, Alanine--tRNA ligase (Q8KG04; by sequence model)
- Chlorobium chlorochromatii (strain CaD3): alaS, Alanine--tRNA ligase (Q3ATN3; by sequence model)
- Chlorobium luteolum (strain DSM 273 / BCRC 81028 / 2530) (Pelodictyon luteolum): alaS, Alanine--tRNA ligase (Q3B1I7; by sequence model)
- Chlorobium phaeobacteroides (strain DSM 266 / SMG 266 / 2430): alaS, Alanine--tRNA ligase (A1BD33; by sequence model)
- Chlorobium phaeovibrioides (strain DSM 265 / 1930) (Prosthecochloris vibrioformis (strain DSM 265)): alaS, Alanine--tRNA ligase (A4SGJ6; by sequence model)
- Chloroflexus aurantiacus (strain ATCC 29366 / DSM 635 / J-10-fl): alaS, Alanine--tRNA ligase (A9WCR2; by sequence model)
- Christiangramia forsetii (strain DSM 17595 / CGMCC 1.15422 / KT0803) (Gramella forsetii): alaS, Alanine--tRNA ligase (A0LXX3; by sequence model)
- Chromobacterium violaceum (strain ATCC 12472 / DSM 30191 / JCM 1249 / CCUG 213 / NBRC 12614 / NCIMB 9131 / NCTC 9757 / MK): alaS, Alanine--tRNA ligase (Q7NXM2; by sequence model)
- Chromohalobacter israelensis (strain ATCC BAA-138 / DSM 3043 / CIP 106854 / NCIMB 13768 / 1H11) (Chromohalobacter salexigens): alaS, Alanine--tRNA ligase (Q1QZX1; by sequence model)
- Citrobacter koseri (strain ATCC BAA-895 / CDC 4225-83 / SGSC4696): alaS, Alanine--tRNA ligase (A8ANQ1; by sequence model)
- Clavibacter michiganensis subsp. michiganensis (strain NCPPB 382): alaS, Alanine--tRNA ligase (A5CRZ5; by sequence model)
- Clavibacter sepedonicus (Clavibacter michiganensis subsp. sepedonicus): alaS, Alanine--tRNA ligase (B0REK2; by sequence model)
- Clostridioides difficile (strain 630) (Peptoclostridium difficile): alaS, Alanine--tRNA ligase (Q18BE7; by sequence model)
- Clostridium acetobutylicum (strain ATCC 824 / DSM 792 / JCM 1419 / IAM 19013 / LMG 5710 / NBRC 13948 / NRRL B-527 / VKM B-1787 / 2291 / W): alaS, Alanine--tRNA ligase (Q97IG3; by sequence model)
- Clostridium beijerinckii (strain ATCC 51743 / NCIMB 8052) (Clostridium acetobutylicum): alaS, Alanine--tRNA ligase (A6LSF6; by sequence model)
- Clostridium botulinum (strain ATCC 19397 / Type A): alaS, Alanine--tRNA ligase (A7FWJ5; by sequence model)
- Clostridium botulinum (strain Alaska E43 / Type E3): alaS, Alanine--tRNA ligase (B2V3W2; by sequence model)
- Clostridium botulinum (strain Eklund 17B / Type B): alaS, Alanine--tRNA ligase (B2THN0; by sequence model)
- Clostridium botulinum (strain Hall / ATCC 3502 / NCTC 13319 / Type A): alaS, Alanine--tRNA ligase (A5I4Z5; by sequence model)
- Clostridium botulinum (strain Langeland / NCTC 10281 / Type F): alaS, Alanine--tRNA ligase (A7GGF1; by sequence model)
- Clostridium botulinum (strain Loch Maree / Type A3): alaS, Alanine--tRNA ligase (B1KXB7; by sequence model)
- Clostridium botulinum (strain Okra / Type B1): alaS, Alanine--tRNA ligase (B1IJG7; by sequence model)
- Clostridium kluyveri (strain ATCC 8527 / DSM 555 / NBRC 12016 / NCIMB 10680 / K1): alaS, Alanine--tRNA ligase (A5N7T5; by sequence model)
- Clostridium novyi (strain NT): alaS, Alanine--tRNA ligase (A0Q151; by sequence model)
- Clostridium perfringens (strain 13 / Type A): alaS, Alanine--tRNA ligase (Q8XJH6; by sequence model)
- Clostridium perfringens (strain ATCC 13124 / DSM 756 / JCM 1290 / NCIMB 6125 / NCTC 8237 / Type A): alaS, Alanine--tRNA ligase (Q0TPH4; by sequence model)
- Clostridium perfringens (strain SM101 / Type A): alaS, Alanine--tRNA ligase (Q0SS42; by sequence model)
- Clostridium tetani (strain Massachusetts / E88): alaS, Alanine--tRNA ligase (Q896F2; by sequence model)
- Colwellia psychrerythraea (strain 34H / ATCC BAA-681) (Vibrio psychroerythus): alaS, Alanine--tRNA ligase (Q487H5; by sequence model)
- Corynebacterium diphtheriae (strain ATCC 700971 / NCTC 13129 / Biotype gravis): alaS, Alanine--tRNA ligase (P61699; by sequence model)
- Corynebacterium efficiens (strain DSM 44549 / YS-314 / AJ 12310 / JCM 11189 / NBRC 100395): alaS, Alanine--tRNA ligase (Q8FT23; by sequence model)
- Corynebacterium glutamicum (strain ATCC 13032 / DSM 20300 / JCM 1318 / BCRC 11384 / CCUG 27702 / LMG 3730 / NBRC 12168 / NCIMB 10025 / NRRL B-2784 / 534): alaS, Alanine--tRNA ligase (Q8NQ22; by sequence model)
- Corynebacterium glutamicum (strain R): alaS, Alanine--tRNA ligase (A4QEK7; by sequence model)
- Corynebacterium jeikeium (strain K411): alaS, Alanine--tRNA ligase (Q4JVF5; by sequence model)
- Corynebacterium urealyticum (strain ATCC 43042 / DSM 7109): alaS, Alanine--tRNA ligase (B1VDL4; by sequence model)
- Coxiella burnetii (strain Dugway 5J108-111): alaS, Alanine--tRNA ligase (A9KG28; by sequence model)
- Coxiella burnetii (strain RSA 331 / Henzerling II): alaS, Alanine--tRNA ligase (A9NCN7; by sequence model)
- Coxiella burnetii (strain RSA 493 / Nine Mile phase I): alaS, Alanine--tRNA ligase (Q83CQ6; by sequence model)
- Crocosphaera subtropica (strain ATCC 51142 / BH68) (Cyanothece sp. (strain ATCC 51142)): alaS, Alanine--tRNA ligase (B1WYQ5; by sequence model)
- Cronobacter sakazakii (strain ATCC BAA-894) (Enterobacter sakazakii): alaS, Alanine--tRNA ligase (A7MJ41; by sequence model)
- Cupriavidus metallidurans (strain ATCC 43123 / DSM 2839 / NBRC 102507 / CH34) (Ralstonia metallidurans): alaS, Alanine--tRNA ligase (Q1LQ59; by sequence model)
- Cupriavidus necator (strain ATCC 17699 / DSM 428 / KCTC 22496 / NCIMB 10442 / H16 / Stanier 337) (Ralstonia eutropha): alaS, Alanine--tRNA ligase (Q0K823; by sequence model)
- Cupriavidus pinatubonensis (strain JMP 134 / LMG 1197) (Cupriavidus necator (strain JMP 134)): alaS, Alanine--tRNA ligase (Q474F4; by sequence model)
- Cutibacterium acnes (strain DSM 16379 / KPA171202) (Propionibacterium acnes): alaS, Alanine--tRNA ligase (Q6A8I8; by sequence model)
- Cytophaga hutchinsonii (strain ATCC 33406 / DSM 1761 / CIP 103989 / NBRC 15051 / NCIMB 9469 / D465): alaS, Alanine--tRNA ligase (Q11V49; by sequence model)
- Dechloromonas aromatica (strain RCB): alaS, Alanine--tRNA ligase (Q47AU8; by sequence model)
- Dehalococcoides mccartyi (strain ATCC BAA-2100 / JCM 16839 / KCTC 5957 / BAV1): alaS, Alanine--tRNA ligase (A5FSU1; by sequence model)
- Dehalococcoides mccartyi (strain ATCC BAA-2266 / KCTC 15142 / 195) (Dehalococcoides ethenogenes (strain 195)): alaS, Alanine--tRNA ligase (Q3ZAE4; by sequence model)
- Dehalococcoides mccartyi (strain CBDB1): alaS, Alanine--tRNA ligase (Q3ZWC3; by sequence model)
- Deinococcus geothermalis (strain DSM 11300 / CIP 105573 / AG-3a): alaS, Alanine--tRNA ligase (Q1IW89; by sequence model)
- Deinococcus radiodurans (strain ATCC 13939 / DSM 20539 / JCM 16871 / CCUG 27074 / LMG 4051 / NBRC 15346 / NCIMB 9279 / VKM B-1422 / R1): alaS, Alanine--tRNA ligase (Q9RS27; by sequence model)
- Delftia acidovorans (strain DSM 14801 / SPH-1): alaS, Alanine--tRNA ligase (A9C0B9; by sequence model)
- Desulfitobacterium hafniense (strain Y51): alaS, Alanine--tRNA ligase (Q24UT2; by sequence model)
- Desulforamulus reducens (strain ATCC BAA-1160 / DSM 100696 / MI-1) (Desulfotomaculum reducens): alaS, Alanine--tRNA ligase (A4J2K4; by sequence model)
- Desulforudis audaxviator (strain MP104C): alaS, Alanine--tRNA ligase (B1I370; by sequence model)
- Desulfosudis oleivorans (strain DSM 6200 / JCM 39069 / Hxd3) (Desulfococcus oleovorans): alaS, Alanine--tRNA ligase (A8ZY67; by sequence model)
- Desulfotalea psychrophila (strain LSv54 / DSM 12343): alaS, Alanine--tRNA ligase (Q6AQ16; by sequence model)
- Dichelobacter nodosus (strain VCS1703A): alaS, Alanine--tRNA ligase (A5EW88; by sequence model)
- Dictyostelium discoideum (Social amoeba): alaS, Alanine--tRNA ligase, cytoplasmic (Q54Y20; by sequence model); malaS, Alanine--tRNA ligase, mitochondrial (Q86H43; by sequence model)
- Dinoroseobacter shibae (strain DSM 16493 / NCIMB 14021 / DFL 12): alaS, Alanine--tRNA ligase (A8LL20; by sequence model)
- Drosophila melanogaster (Fruit fly): AlaRS, Alanine--tRNA ligase, cytoplasmic (Q9VLM8; by sequence model); AlaRS-m, Alanine--tRNA ligase, mitochondrial (Q9VRJ1; by sequence model)
- Ectopseudomonas mendocina (strain ymp) (Pseudomonas mendocina): alaS, Alanine--tRNA ligase (A4XWE2; by sequence model)
- Ehrlichia canis (strain Jake): alaS, Alanine--tRNA ligase (Q3YSV8; by sequence model)
- Ehrlichia chaffeensis (strain ATCC CRL-10679 / Arkansas): alaS, Alanine--tRNA ligase (Q2GFL5; by sequence model)
- Ehrlichia ruminantium (strain Gardel): alaS, Alanine--tRNA ligase (Q5FH56; by sequence model)
- Ehrlichia ruminantium (strain Welgevonden): alaS, Alanine--tRNA ligase (Q5HC27; by sequence model)
- Ehrlichia sennetsu (strain ATCC VR-367 / Miyayama) (Neorickettsia sennetsu): alaS, Alanine--tRNA ligase (Q2GEP2; by sequence model)
- Elusimicrobium minutum (strain Pei191): alaS, Alanine--tRNA ligase (B2KAQ0; by sequence model)
- Endomicrobium trichonymphae: alaS, Alanine--tRNA ligase (B1GZ43; by sequence model)
- Enterobacter sp. (strain 638): alaS, Alanine--tRNA ligase (A4WDQ6; by sequence model)
- Enterococcus faecalis (strain ATCC 700802 / V583): alaS, Alanine--tRNA ligase (Q835J8; by sequence model)
- Erythrobacter litoralis (strain HTCC2594): alaS, Alanine--tRNA ligase (Q2N9K5; by sequence model)
- Escherichia coli (strain ATCC 8739 / DSM 1576 / NBRC 3972 / NCIMB 8545 / WDCM 00012 / Crooks): alaS, Alanine--tRNA ligase (B1IUY2; by sequence model)
- Escherichia coli (strain K12 / DH10B): alaS, Alanine--tRNA ligase (B1XCM5; by sequence model)
- Escherichia coli (strain SMS-3-5 / SECEC): alaS, Alanine--tRNA ligase (B1LQ15; by sequence model)
- Escherichia coli (strain UTI89 / UPEC): alaS, Alanine--tRNA ligase (Q1R804; by sequence model)
- Escherichia coli O139:H28 (strain E24377A / ETEC): alaS, Alanine--tRNA ligase (A7ZQC5; by sequence model)
- Escherichia coli O157:H7: alaS, Alanine--tRNA ligase (Q8X3W8; by sequence model)
- Escherichia coli O1:K1 / APEC: alaS, Alanine--tRNA ligase (A1AEN7; by sequence model)
- Escherichia coli O6:K15:H31 (strain 536 / UPEC): alaS, Alanine--tRNA ligase (Q0TEI3; by sequence model)
- Escherichia coli O9:H4 (strain HS): alaS, Alanine--tRNA ligase (A8A3H4; by sequence model)
- Exiguobacterium artemiae (strain DSM 17290 / CCUG 55495 / CIP 109462 / JCM 13490 / 255-15) (Exiguobacterium sibiricum): alaS, Alanine--tRNA ligase (B1YJE5; by sequence model)
- Fervidobacterium nodosum (strain ATCC 35602 / DSM 5306 / Rt17-B1): alaS, Alanine--tRNA ligase (A7HN59; by sequence model)
- Finegoldia magna (strain ATCC 29328 / DSM 20472 / WAL 2508) (Peptostreptococcus magnus): alaS, Alanine--tRNA ligase (B0S104; by sequence model)
- Flavobacterium johnsoniae (strain ATCC 17061 / DSM 2064 / JCM 8514 / BCRC 14874 / CCUG 350202 / NBRC 14942 / NCIMB 11054 / UW101) (Cytophaga johnsonae): alaS, Alanine--tRNA ligase (A5FIP9; by sequence model)
- Flavobacterium psychrophilum (strain ATCC 49511 / DSM 21280 / CIP 103535 / JIP02/86): alaS, Alanine--tRNA ligase (A6H0Y3; by sequence model)
- Francisella philomiragia subsp. philomiragia (strain ATCC 25017 / CCUG 19701 / FSC 153 / O#319-036): alaS, Alanine--tRNA ligase (B0TZY8; by sequence model)
- Francisella tularensis subsp. holarctica (strain FTNF002-00 / FTA): alaS, Alanine--tRNA ligase (A7NCD9; by sequence model)
